Reactions and enzymes of one metabolic pathway
- methanesulfonate monooxygenase (NADH) (EC 1.14.13.111): methanesulfonate + NADH + H+ + O2 = formaldehyde + NAD+ + sulfite + H2O
   note: natural substrates
   ids: MetaCyc RXN-9770; BRENDA BR49021
Gene names in square brackets are Swiss-Prot proteins with that EC number.

Pathway: methanesulfonate degradation (MetaCyc pathway; reactions matched in BKMS-react)